Gene cluster studied by experiment.
Organism: Pseudoalteromonas piscicida
Genome: AB063629.1, 537-7768
Loci: chiD-cbp1-chiA
Evidence: clone and expression, enzyme activity assay
PMID: 11772635

Genes in order:

chiD, 1-3114 (+): CAZyme, GH18
cbp1, 3160-4587 (+): CAZyme, AA10 + CBM5
chiA, 4640-7102 (+): CAZyme, GH18 + CBM5

Name of this entry: chitin degradation locus of Pseudoalteromonas piscicida (PUL0497).